A human signalling or metabolic network element (an asterisk marks a variant)

Definition
IpaA -> (ACTN1/4+VCN)

Steps
1. IpaA (sipA) activates (ACTN1/4+VCN) ((ACTN1, ACTN4)+VCL).

Perturbants
- K13284 (IpaA)  sipA; invasin A

Genes
- ACTN1; actinin alpha 1 (GeneID 87)
- ACTN4; actinin alpha 4 (GeneID 81)
- VCL; vinculin (GeneID 7414)

This network is Shigella IpaA to ITGA/B-TALIN/VINCULIN signaling pathway.
KEGG network element N01082, Homo sapiens
Type: Pathogen

Network maps
- Shigella (nt06182)

Pathways
- Shigellosis (hsa05131)

Diseases
- Shigellosis (H00299)

References
- Tran Van Nhieu G et al. Modulation of bacterial entry into epithelial cells by association between vinculin and the Shigella IpaA invasin. EMBO J 16:2717-29 (1997) PMID:9184218
- Hamiaux C et al. Structural mimicry for vinculin activation by IpaA, a virulence factor of Shigella flexneri. EMBO Rep 7:794-9 (2006) doi:10.1038/sj.embor.7400753
- Izard T et al. Shigella applies molecular mimicry to subvert vinculin and invade host cells. J Cell Biol 175:465-75 (2006) doi:10.1083/jcb.200605091
